Equation: chlorogenate + D-glucarate = 2-O-caffeoylglucarate + L-quinate
Left side:
- chlorogenate: CHEBI:57644; formula C16H17O9, charge -1; SMILES O=C(/C=C/c1ccc(O)c(O)c1)O[C@@H]1C[C@](O)(C(=O)[O-])C[C@@H](O)[C@H]1O
- D-glucarate [D-glucarate(2−)]: CHEBI:30612; formula C6H8O8, charge -2; SMILES O=C([O-])[C@@H](O)[C@@H](O)[C@H](O)[C@@H](O)C(=O)[O-]
Right side:
- 2-O-caffeoylglucarate [2-O-caffeoylglucarate(2−)]: CHEBI:58157; formula C15H14O11, charge -2; SMILES O=C(/C=C/c1ccc(O)c(O)c1)O[C@@H](C(=O)[O-])[C@@H](O)[C@H](O)[C@H](O)C(=O)[O-]
- L-quinate [(−)-quinate]: CHEBI:29751; formula C7H11O6, charge -1; SMILES O=C([O-])[C@]1(O)C[C@@H](O)[C@@H](O)[C@H](O)C1
Reaction SMILES (left to right): O=C(/C=C/C1=CC(O)=C(O)C=C1)O[C@@H]1C[C@](O)(C(=O)[O-])C[C@@H](O)[C@H]1O.O=C([O-])[C@@H](O)[C@@H](O)[C@H](O)[C@@H](O)C(=O)[O-]>>O=C(/C=C/C1=CC(O)=C(O)C=C1)O[C@@H](C(=O)[O-])[C@@H](O)[C@H](O)[C@H](O)C(=O)[O-].O=C([O-])[C@]1(O)C[C@@H](O)[C@@H](O)[C@H](O)C1
Status: approved, chemically balanced.

Literature: PMID:16665274, PMID:16667263

Enzyme classification: EC 2.3.1.98, chlorogenate--glucarate O-hydroxycinnamoyltransferase
Gene Ontology function: GO:0047204 chlorogenate-glucarate O-hydroxycinnamoyltransferase activity
Cross-references: MetaCyc 2.3.1.98-RXN; KEGG R02998
Rhea entry RHEA:23204.
